2,2',3',4,4',5-hexachlorobiphenyl (part 4 of 17)
Mus musculus, Comparative Toxicogenomics Database, MeSH C029790

- [2,4,4'-trichlorobiphenyl co-treated with 2,5,2',5'-tetrachlorobiphenyl co-treated with 2,4,5,2',5'-pentachlorobiphenyl co-treated with 2,2',3',4,4',5-hexachlorobiphenyl co-treated with 2,4,5,2',4',5'-hexachlorobiphenyl co-treated with PCB 180] results in decreased expression of CMPK2 mRNA (PMID 25510870)
- [2,4,4'-trichlorobiphenyl co-treated with 2,5,2',5'-tetrachlorobiphenyl co-treated with 2,4,5,2',5'-pentachlorobiphenyl co-treated with 2,2',3',4,4',5-hexachlorobiphenyl co-treated with 2,4,5,2',4',5'-hexachlorobiphenyl co-treated with PCB 180] results in decreased expression of CNNM3 mRNA (PMID 25510870)
- [2,4,4'-trichlorobiphenyl co-treated with 2,5,2',5'-tetrachlorobiphenyl co-treated with 2,4,5,2',5'-pentachlorobiphenyl co-treated with 2,2',3',4,4',5-hexachlorobiphenyl co-treated with 2,4,5,2',4',5'-hexachlorobiphenyl co-treated with PCB 180] results in increased expression of CNPY1 mRNA (PMID 25510870)
- [2,4,4'-trichlorobiphenyl co-treated with 2,5,2',5'-tetrachlorobiphenyl co-treated with 2,4,5,2',5'-pentachlorobiphenyl co-treated with 2,2',3',4,4',5-hexachlorobiphenyl co-treated with 2,4,5,2',4',5'-hexachlorobiphenyl co-treated with PCB 180] results in decreased expression of CNTLN mRNA (PMID 25510870)
- [2,4,4'-trichlorobiphenyl co-treated with 2,5,2',5'-tetrachlorobiphenyl co-treated with 2,4,5,2',5'-pentachlorobiphenyl co-treated with 2,2',3',4,4',5-hexachlorobiphenyl co-treated with 2,4,5,2',4',5'-hexachlorobiphenyl co-treated with PCB 180] results in increased expression of CNTN2 mRNA (PMID 25510870)
- [2,4,4'-trichlorobiphenyl co-treated with 2,5,2',5'-tetrachlorobiphenyl co-treated with 2,4,5,2',5'-pentachlorobiphenyl co-treated with 2,2',3',4,4',5-hexachlorobiphenyl co-treated with 2,4,5,2',4',5'-hexachlorobiphenyl co-treated with PCB 180] results in decreased expression of CNTN4 mRNA (PMID 25510870)
- [2,4,4'-trichlorobiphenyl co-treated with 2,5,2',5'-tetrachlorobiphenyl co-treated with 2,4,5,2',5'-pentachlorobiphenyl co-treated with 2,2',3',4,4',5-hexachlorobiphenyl co-treated with 2,4,5,2',4',5'-hexachlorobiphenyl co-treated with PCB 180] results in decreased expression of CNTNAP2 mRNA (PMID 25510870)
- [2,4,4'-trichlorobiphenyl co-treated with 2,5,2',5'-tetrachlorobiphenyl co-treated with 2,4,5,2',5'-pentachlorobiphenyl co-treated with 2,2',3',4,4',5-hexachlorobiphenyl co-treated with 2,4,5,2',4',5'-hexachlorobiphenyl co-treated with PCB 180] results in decreased expression of CNTNAP5B mRNA (PMID 25510870)
- [2,4,4'-trichlorobiphenyl co-treated with 2,5,2',5'-tetrachlorobiphenyl co-treated with 2,4,5,2',5'-pentachlorobiphenyl co-treated with 2,2',3',4,4',5-hexachlorobiphenyl co-treated with 2,4,5,2',4',5'-hexachlorobiphenyl co-treated with PCB 180] results in increased expression of CNTRL mRNA (PMID 25510870)
- [2,4,4'-trichlorobiphenyl co-treated with 2,5,2',5'-tetrachlorobiphenyl co-treated with 2,4,5,2',5'-pentachlorobiphenyl co-treated with 2,2',3',4,4',5-hexachlorobiphenyl co-treated with 2,4,5,2',4',5'-hexachlorobiphenyl co-treated with PCB 180] results in increased expression of CNTROB mRNA (PMID 25510870)
- [2,4,4'-trichlorobiphenyl co-treated with 2,5,2',5'-tetrachlorobiphenyl co-treated with 2,4,5,2',5'-pentachlorobiphenyl co-treated with 2,2',3',4,4',5-hexachlorobiphenyl co-treated with 2,4,5,2',4',5'-hexachlorobiphenyl co-treated with PCB 180] results in decreased expression of COA5 mRNA (PMID 25510870)
- [2,4,4'-trichlorobiphenyl co-treated with 2,5,2',5'-tetrachlorobiphenyl co-treated with 2,4,5,2',5'-pentachlorobiphenyl co-treated with 2,2',3',4,4',5-hexachlorobiphenyl co-treated with 2,4,5,2',4',5'-hexachlorobiphenyl co-treated with PCB 180] results in decreased expression of COCH mRNA (PMID 25510870)
- [2,4,4'-trichlorobiphenyl co-treated with 2,5,2',5'-tetrachlorobiphenyl co-treated with 2,4,5,2',5'-pentachlorobiphenyl co-treated with 2,2',3',4,4',5-hexachlorobiphenyl co-treated with 2,4,5,2',4',5'-hexachlorobiphenyl co-treated with PCB 180] results in increased expression of COG5 mRNA (PMID 25510870)
- [2,4,4'-trichlorobiphenyl co-treated with 2,5,2',5'-tetrachlorobiphenyl co-treated with 2,4,5,2',5'-pentachlorobiphenyl co-treated with 2,2',3',4,4',5-hexachlorobiphenyl co-treated with 2,4,5,2',4',5'-hexachlorobiphenyl co-treated with PCB 180] results in increased expression of COG7 mRNA (PMID 25510870)
- [2,4,4'-trichlorobiphenyl co-treated with 2,5,2',5'-tetrachlorobiphenyl co-treated with 2,4,5,2',5'-pentachlorobiphenyl co-treated with 2,2',3',4,4',5-hexachlorobiphenyl co-treated with 2,4,5,2',4',5'-hexachlorobiphenyl co-treated with PCB 180] results in increased expression of COL11A1 mRNA (PMID 25510870)
- [2,4,4'-trichlorobiphenyl co-treated with 2,5,2',5'-tetrachlorobiphenyl co-treated with 2,4,5,2',5'-pentachlorobiphenyl co-treated with 2,2',3',4,4',5-hexachlorobiphenyl co-treated with 2,4,5,2',4',5'-hexachlorobiphenyl co-treated with PCB 180] results in decreased expression of COL12A1 mRNA (PMID 25510870)
- [2,4,4'-trichlorobiphenyl co-treated with 2,5,2',5'-tetrachlorobiphenyl co-treated with 2,4,5,2',5'-pentachlorobiphenyl co-treated with 2,2',3',4,4',5-hexachlorobiphenyl co-treated with 2,4,5,2',4',5'-hexachlorobiphenyl co-treated with PCB 180] results in decreased expression of COL24A1 mRNA (PMID 25510870)
- [2,4,4'-trichlorobiphenyl co-treated with 2,5,2',5'-tetrachlorobiphenyl co-treated with 2,4,5,2',5'-pentachlorobiphenyl co-treated with 2,2',3',4,4',5-hexachlorobiphenyl co-treated with 2,4,5,2',4',5'-hexachlorobiphenyl co-treated with PCB 180] results in increased expression of COL6A3 mRNA (PMID 25510870)
- [2,4,4'-trichlorobiphenyl co-treated with 2,5,2',5'-tetrachlorobiphenyl co-treated with 2,4,5,2',5'-pentachlorobiphenyl co-treated with 2,2',3',4,4',5-hexachlorobiphenyl co-treated with 2,4,5,2',4',5'-hexachlorobiphenyl co-treated with PCB 180] results in decreased expression of COPS9 mRNA (PMID 25510870)
- [2,4,4'-trichlorobiphenyl co-treated with 2,5,2',5'-tetrachlorobiphenyl co-treated with 2,4,5,2',5'-pentachlorobiphenyl co-treated with 2,2',3',4,4',5-hexachlorobiphenyl co-treated with 2,4,5,2',4',5'-hexachlorobiphenyl co-treated with PCB 180] results in decreased expression of COPZ2 mRNA (PMID 25510870)
- [2,4,4'-trichlorobiphenyl co-treated with 2,5,2',5'-tetrachlorobiphenyl co-treated with 2,4,5,2',5'-pentachlorobiphenyl co-treated with 2,2',3',4,4',5-hexachlorobiphenyl co-treated with 2,4,5,2',4',5'-hexachlorobiphenyl co-treated with PCB 180] results in decreased expression of CORO2A mRNA (PMID 25510870)
- [2,4,4'-trichlorobiphenyl co-treated with 2,5,2',5'-tetrachlorobiphenyl co-treated with 2,4,5,2',5'-pentachlorobiphenyl co-treated with 2,2',3',4,4',5-hexachlorobiphenyl co-treated with 2,4,5,2',4',5'-hexachlorobiphenyl co-treated with PCB 180] results in increased expression of CORT mRNA (PMID 25510870)
- [2,4,4'-trichlorobiphenyl co-treated with 2,5,2',5'-tetrachlorobiphenyl co-treated with 2,4,5,2',5'-pentachlorobiphenyl co-treated with 2,2',3',4,4',5-hexachlorobiphenyl co-treated with 2,4,5,2',4',5'-hexachlorobiphenyl co-treated with PCB 180] results in decreased expression of COX4I1 mRNA (PMID 25510870)
- [2,4,4'-trichlorobiphenyl co-treated with 2,5,2',5'-tetrachlorobiphenyl co-treated with 2,4,5,2',5'-pentachlorobiphenyl co-treated with 2,2',3',4,4',5-hexachlorobiphenyl co-treated with 2,4,5,2',4',5'-hexachlorobiphenyl co-treated with PCB 180] results in decreased expression of COX6B2 mRNA (PMID 25510870)
- [2,4,4'-trichlorobiphenyl co-treated with 2,5,2',5'-tetrachlorobiphenyl co-treated with 2,4,5,2',5'-pentachlorobiphenyl co-treated with 2,2',3',4,4',5-hexachlorobiphenyl co-treated with 2,4,5,2',4',5'-hexachlorobiphenyl co-treated with PCB 180] results in decreased expression of COX7A1 mRNA (PMID 25510870)
- [2,4,4'-trichlorobiphenyl co-treated with 2,5,2',5'-tetrachlorobiphenyl co-treated with 2,4,5,2',5'-pentachlorobiphenyl co-treated with 2,2',3',4,4',5-hexachlorobiphenyl co-treated with 2,4,5,2',4',5'-hexachlorobiphenyl co-treated with PCB 180] results in decreased expression of CPA2 mRNA (PMID 25510870)
- [2,4,4'-trichlorobiphenyl co-treated with 2,5,2',5'-tetrachlorobiphenyl co-treated with 2,4,5,2',5'-pentachlorobiphenyl co-treated with 2,2',3',4,4',5-hexachlorobiphenyl co-treated with 2,4,5,2',4',5'-hexachlorobiphenyl co-treated with PCB 180] results in increased expression of CPAP mRNA (PMID 25510870)
- [2,4,4'-trichlorobiphenyl co-treated with 2,5,2',5'-tetrachlorobiphenyl co-treated with 2,4,5,2',5'-pentachlorobiphenyl co-treated with 2,2',3',4,4',5-hexachlorobiphenyl co-treated with 2,4,5,2',4',5'-hexachlorobiphenyl co-treated with PCB 180] results in increased expression of CPNE1 mRNA (PMID 25510870)
- [2,4,4'-trichlorobiphenyl co-treated with 2,5,2',5'-tetrachlorobiphenyl co-treated with 2,4,5,2',5'-pentachlorobiphenyl co-treated with 2,2',3',4,4',5-hexachlorobiphenyl co-treated with 2,4,5,2',4',5'-hexachlorobiphenyl co-treated with PCB 180] results in decreased expression of CPNE9 mRNA (PMID 25510870)
- [2,4,4'-trichlorobiphenyl co-treated with 2,5,2',5'-tetrachlorobiphenyl co-treated with 2,4,5,2',5'-pentachlorobiphenyl co-treated with 2,2',3',4,4',5-hexachlorobiphenyl co-treated with 2,4,5,2',4',5'-hexachlorobiphenyl co-treated with PCB 180] results in decreased expression of CPSF4L mRNA (PMID 25510870)
- [2,4,4'-trichlorobiphenyl co-treated with 2,5,2',5'-tetrachlorobiphenyl co-treated with 2,4,5,2',5'-pentachlorobiphenyl co-treated with 2,2',3',4,4',5-hexachlorobiphenyl co-treated with 2,4,5,2',4',5'-hexachlorobiphenyl co-treated with PCB 180] results in increased expression of CPTP mRNA (PMID 25510870)
- [2,4,4'-trichlorobiphenyl co-treated with 2,5,2',5'-tetrachlorobiphenyl co-treated with 2,4,5,2',5'-pentachlorobiphenyl co-treated with 2,2',3',4,4',5-hexachlorobiphenyl co-treated with 2,4,5,2',4',5'-hexachlorobiphenyl co-treated with PCB 180] results in decreased expression of CRB3 mRNA (PMID 25510870)
- [2,4,4'-trichlorobiphenyl co-treated with 2,5,2',5'-tetrachlorobiphenyl co-treated with 2,4,5,2',5'-pentachlorobiphenyl co-treated with 2,2',3',4,4',5-hexachlorobiphenyl co-treated with 2,4,5,2',4',5'-hexachlorobiphenyl co-treated with PCB 180] results in decreased expression of CREBL2 mRNA (PMID 25510870)
- [2,4,4'-trichlorobiphenyl co-treated with 2,5,2',5'-tetrachlorobiphenyl co-treated with 2,4,5,2',5'-pentachlorobiphenyl co-treated with 2,2',3',4,4',5-hexachlorobiphenyl co-treated with 2,4,5,2',4',5'-hexachlorobiphenyl co-treated with PCB 180] results in decreased expression of CRHR2 mRNA (PMID 25510870)
- [2,4,4'-trichlorobiphenyl co-treated with 2,5,2',5'-tetrachlorobiphenyl co-treated with 2,4,5,2',5'-pentachlorobiphenyl co-treated with 2,2',3',4,4',5-hexachlorobiphenyl co-treated with 2,4,5,2',4',5'-hexachlorobiphenyl co-treated with PCB 180] results in decreased expression of CRIPTO mRNA (PMID 25510870)
- [2,4,4'-trichlorobiphenyl co-treated with 2,5,2',5'-tetrachlorobiphenyl co-treated with 2,4,5,2',5'-pentachlorobiphenyl co-treated with 2,2',3',4,4',5-hexachlorobiphenyl co-treated with 2,4,5,2',4',5'-hexachlorobiphenyl co-treated with PCB 180] results in decreased expression of CRLF1 mRNA (PMID 25510870)
- [2,4,4'-trichlorobiphenyl co-treated with 2,5,2',5'-tetrachlorobiphenyl co-treated with 2,4,5,2',5'-pentachlorobiphenyl co-treated with 2,2',3',4,4',5-hexachlorobiphenyl co-treated with 2,4,5,2',4',5'-hexachlorobiphenyl co-treated with PCB 180] results in decreased expression of CRTAM mRNA (PMID 25510870)
- [2,4,4'-trichlorobiphenyl co-treated with 2,5,2',5'-tetrachlorobiphenyl co-treated with 2,4,5,2',5'-pentachlorobiphenyl co-treated with 2,2',3',4,4',5-hexachlorobiphenyl co-treated with 2,4,5,2',4',5'-hexachlorobiphenyl co-treated with PCB 180] results in decreased expression of CRYAB mRNA (PMID 25510870)
- [2,4,4'-trichlorobiphenyl co-treated with 2,5,2',5'-tetrachlorobiphenyl co-treated with 2,4,5,2',5'-pentachlorobiphenyl co-treated with 2,2',3',4,4',5-hexachlorobiphenyl co-treated with 2,4,5,2',4',5'-hexachlorobiphenyl co-treated with PCB 180] results in decreased expression of CRYBB2 mRNA (PMID 25510870)
- [2,4,4'-trichlorobiphenyl co-treated with 2,5,2',5'-tetrachlorobiphenyl co-treated with 2,4,5,2',5'-pentachlorobiphenyl co-treated with 2,2',3',4,4',5-hexachlorobiphenyl co-treated with 2,4,5,2',4',5'-hexachlorobiphenyl co-treated with PCB 180] results in increased expression of CRYBG3 mRNA (PMID 25510870)
- [2,4,4'-trichlorobiphenyl co-treated with 2,5,2',5'-tetrachlorobiphenyl co-treated with 2,4,5,2',5'-pentachlorobiphenyl co-treated with 2,2',3',4,4',5-hexachlorobiphenyl co-treated with 2,4,5,2',4',5'-hexachlorobiphenyl co-treated with PCB 180] results in decreased expression of CSDC2 mRNA (PMID 25510870)
- [2,4,4'-trichlorobiphenyl co-treated with 2,5,2',5'-tetrachlorobiphenyl co-treated with 2,4,5,2',5'-pentachlorobiphenyl co-treated with 2,2',3',4,4',5-hexachlorobiphenyl co-treated with 2,4,5,2',4',5'-hexachlorobiphenyl co-treated with PCB 180] results in decreased expression of CSMD3 mRNA (PMID 25510870)
- [2,4,4'-trichlorobiphenyl co-treated with 2,5,2',5'-tetrachlorobiphenyl co-treated with 2,4,5,2',5'-pentachlorobiphenyl co-treated with 2,2',3',4,4',5-hexachlorobiphenyl co-treated with 2,4,5,2',4',5'-hexachlorobiphenyl co-treated with PCB 180] results in decreased expression of CSN3 mRNA (PMID 25510870)
- [2,4,4'-trichlorobiphenyl co-treated with 2,5,2',5'-tetrachlorobiphenyl co-treated with 2,4,5,2',5'-pentachlorobiphenyl co-treated with 2,2',3',4,4',5-hexachlorobiphenyl co-treated with 2,4,5,2',4',5'-hexachlorobiphenyl co-treated with PCB 180] results in increased expression of CSPP1 mRNA (PMID 25510870)
- [2,4,4'-trichlorobiphenyl co-treated with 2,5,2',5'-tetrachlorobiphenyl co-treated with 2,4,5,2',5'-pentachlorobiphenyl co-treated with 2,2',3',4,4',5-hexachlorobiphenyl co-treated with 2,4,5,2',4',5'-hexachlorobiphenyl co-treated with PCB 180] results in decreased expression of CSRP1 mRNA (PMID 25510870)
- [2,4,4'-trichlorobiphenyl co-treated with 2,5,2',5'-tetrachlorobiphenyl co-treated with 2,4,5,2',5'-pentachlorobiphenyl co-treated with 2,2',3',4,4',5-hexachlorobiphenyl co-treated with 2,4,5,2',4',5'-hexachlorobiphenyl co-treated with PCB 180] results in decreased expression of CST13 mRNA (PMID 25510870)
- [2,4,4'-trichlorobiphenyl co-treated with 2,5,2',5'-tetrachlorobiphenyl co-treated with 2,4,5,2',5'-pentachlorobiphenyl co-treated with 2,2',3',4,4',5-hexachlorobiphenyl co-treated with 2,4,5,2',4',5'-hexachlorobiphenyl co-treated with PCB 180] results in decreased expression of CST3 mRNA (PMID 25510870)
- [2,4,4'-trichlorobiphenyl co-treated with 2,5,2',5'-tetrachlorobiphenyl co-treated with 2,4,5,2',5'-pentachlorobiphenyl co-treated with 2,2',3',4,4',5-hexachlorobiphenyl co-treated with 2,4,5,2',4',5'-hexachlorobiphenyl co-treated with PCB 180] results in decreased expression of CST6 mRNA (PMID 25510870)
- [2,4,4'-trichlorobiphenyl co-treated with 2,5,2',5'-tetrachlorobiphenyl co-treated with 2,4,5,2',5'-pentachlorobiphenyl co-treated with 2,2',3',4,4',5-hexachlorobiphenyl co-treated with 2,4,5,2',4',5'-hexachlorobiphenyl co-treated with PCB 180] results in decreased expression of CTF2 mRNA (PMID 25510870)
- [2,4,4'-trichlorobiphenyl co-treated with 2,5,2',5'-tetrachlorobiphenyl co-treated with 2,4,5,2',5'-pentachlorobiphenyl co-treated with 2,2',3',4,4',5-hexachlorobiphenyl co-treated with 2,4,5,2',4',5'-hexachlorobiphenyl co-treated with PCB 180] results in decreased expression of CTNND1 mRNA (PMID 25510870)
- [2,4,4'-trichlorobiphenyl co-treated with 2,5,2',5'-tetrachlorobiphenyl co-treated with 2,4,5,2',5'-pentachlorobiphenyl co-treated with 2,2',3',4,4',5-hexachlorobiphenyl co-treated with 2,4,5,2',4',5'-hexachlorobiphenyl co-treated with PCB 180] results in decreased expression of CTRC mRNA (PMID 25510870)
- [2,4,4'-trichlorobiphenyl co-treated with 2,5,2',5'-tetrachlorobiphenyl co-treated with 2,4,5,2',5'-pentachlorobiphenyl co-treated with 2,2',3',4,4',5-hexachlorobiphenyl co-treated with 2,4,5,2',4',5'-hexachlorobiphenyl co-treated with PCB 180] results in increased expression of CTXN1 mRNA (PMID 25510870)
- [2,4,4'-trichlorobiphenyl co-treated with 2,5,2',5'-tetrachlorobiphenyl co-treated with 2,4,5,2',5'-pentachlorobiphenyl co-treated with 2,2',3',4,4',5-hexachlorobiphenyl co-treated with 2,4,5,2',4',5'-hexachlorobiphenyl co-treated with PCB 180] results in decreased expression of CUTAL mRNA (PMID 25510870)
- [2,4,4'-trichlorobiphenyl co-treated with 2,5,2',5'-tetrachlorobiphenyl co-treated with 2,4,5,2',5'-pentachlorobiphenyl co-treated with 2,2',3',4,4',5-hexachlorobiphenyl co-treated with 2,4,5,2',4',5'-hexachlorobiphenyl co-treated with PCB 180] results in increased expression of CXCL12 mRNA (PMID 25510870)
- [2,4,4'-trichlorobiphenyl co-treated with 2,5,2',5'-tetrachlorobiphenyl co-treated with 2,4,5,2',5'-pentachlorobiphenyl co-treated with 2,2',3',4,4',5-hexachlorobiphenyl co-treated with 2,4,5,2',4',5'-hexachlorobiphenyl co-treated with PCB 180] results in decreased expression of CYCT mRNA (PMID 25510870)
- [2,4,4'-trichlorobiphenyl co-treated with 2,5,2',5'-tetrachlorobiphenyl co-treated with 2,4,5,2',5'-pentachlorobiphenyl co-treated with 2,2',3',4,4',5-hexachlorobiphenyl co-treated with 2,4,5,2',4',5'-hexachlorobiphenyl co-treated with PCB 180] results in decreased expression of CYP11B1 mRNA (PMID 25510870)
- [2,4,4'-trichlorobiphenyl co-treated with 2,5,2',5'-tetrachlorobiphenyl co-treated with 2,4,5,2',5'-pentachlorobiphenyl co-treated with 2,2',3',4,4',5-hexachlorobiphenyl co-treated with 2,4,5,2',4',5'-hexachlorobiphenyl co-treated with PCB 180] results in decreased expression of CYP17A1 mRNA (PMID 25510870)
- CYP1A2 results in decreased susceptibility to 2,2',3',4,4',5-hexachlorobiphenyl (PMID 21571617)
- [2,4,4'-trichlorobiphenyl co-treated with 2,5,2',5'-tetrachlorobiphenyl co-treated with 2,4,5,2',5'-pentachlorobiphenyl co-treated with 2,2',3',4,4',5-hexachlorobiphenyl co-treated with 2,4,5,2',4',5'-hexachlorobiphenyl co-treated with PCB 180] results in increased expression of CYP20A1 mRNA (PMID 25510870)
- [2,4,4'-trichlorobiphenyl co-treated with 2,5,2',5'-tetrachlorobiphenyl co-treated with 2,4,5,2',5'-pentachlorobiphenyl co-treated with 2,2',3',4,4',5-hexachlorobiphenyl co-treated with 2,4,5,2',4',5'-hexachlorobiphenyl co-treated with PCB 180] results in increased expression of CYP27B1 mRNA (PMID 25510870)
- [2,4,4'-trichlorobiphenyl co-treated with 2,5,2',5'-tetrachlorobiphenyl co-treated with 2,4,5,2',5'-pentachlorobiphenyl co-treated with 2,2',3',4,4',5-hexachlorobiphenyl co-treated with 2,4,5,2',4',5'-hexachlorobiphenyl co-treated with PCB 180] results in decreased expression of CYP2B9 mRNA (PMID 25510870)
- [2,4,4'-trichlorobiphenyl co-treated with 2,5,2',5'-tetrachlorobiphenyl co-treated with 2,4,5,2',5'-pentachlorobiphenyl co-treated with 2,2',3',4,4',5-hexachlorobiphenyl co-treated with 2,4,5,2',4',5'-hexachlorobiphenyl co-treated with PCB 180] results in decreased expression of CYP2C38 mRNA (PMID 25510870)
- [2,4,4'-trichlorobiphenyl co-treated with 2,5,2',5'-tetrachlorobiphenyl co-treated with 2,4,5,2',5'-pentachlorobiphenyl co-treated with 2,2',3',4,4',5-hexachlorobiphenyl co-treated with 2,4,5,2',4',5'-hexachlorobiphenyl co-treated with PCB 180] results in decreased expression of CYP2D34 mRNA (PMID 25510870)
- [2,4,4'-trichlorobiphenyl co-treated with 2,5,2',5'-tetrachlorobiphenyl co-treated with 2,4,5,2',5'-pentachlorobiphenyl co-treated with 2,2',3',4,4',5-hexachlorobiphenyl co-treated with 2,4,5,2',4',5'-hexachlorobiphenyl co-treated with PCB 180] results in decreased expression of CYP2J13 mRNA (PMID 25510870)
- [2,4,4'-trichlorobiphenyl co-treated with 2,5,2',5'-tetrachlorobiphenyl co-treated with 2,4,5,2',5'-pentachlorobiphenyl co-treated with 2,2',3',4,4',5-hexachlorobiphenyl co-treated with 2,4,5,2',4',5'-hexachlorobiphenyl co-treated with PCB 180] results in decreased expression of CYP2R1 mRNA (PMID 25510870)
- [2,4,4'-trichlorobiphenyl co-treated with 2,5,2',5'-tetrachlorobiphenyl co-treated with 2,4,5,2',5'-pentachlorobiphenyl co-treated with 2,2',3',4,4',5-hexachlorobiphenyl co-treated with 2,4,5,2',4',5'-hexachlorobiphenyl co-treated with PCB 180] results in decreased expression of CYP46A1 mRNA (PMID 25510870)
- [2,4,4'-trichlorobiphenyl co-treated with 2,5,2',5'-tetrachlorobiphenyl co-treated with 2,4,5,2',5'-pentachlorobiphenyl co-treated with 2,2',3',4,4',5-hexachlorobiphenyl co-treated with 2,4,5,2',4',5'-hexachlorobiphenyl co-treated with PCB 180] results in decreased expression of CYSTM1 mRNA (PMID 25510870)
- [2,4,4'-trichlorobiphenyl co-treated with 2,5,2',5'-tetrachlorobiphenyl co-treated with 2,4,5,2',5'-pentachlorobiphenyl co-treated with 2,2',3',4,4',5-hexachlorobiphenyl co-treated with 2,4,5,2',4',5'-hexachlorobiphenyl co-treated with PCB 180] results in increased expression of D10BWG1070E mRNA (PMID 25510870)
- [2,4,4'-trichlorobiphenyl co-treated with 2,5,2',5'-tetrachlorobiphenyl co-treated with 2,4,5,2',5'-pentachlorobiphenyl co-treated with 2,2',3',4,4',5-hexachlorobiphenyl co-treated with 2,4,5,2',4',5'-hexachlorobiphenyl co-treated with PCB 180] results in increased expression of D11ERTD726E mRNA (PMID 25510870)
- [2,4,4'-trichlorobiphenyl co-treated with 2,5,2',5'-tetrachlorobiphenyl co-treated with 2,4,5,2',5'-pentachlorobiphenyl co-treated with 2,2',3',4,4',5-hexachlorobiphenyl co-treated with 2,4,5,2',4',5'-hexachlorobiphenyl co-treated with PCB 180] results in decreased expression of D3ERTD711E mRNA (PMID 25510870)
- [2,4,4'-trichlorobiphenyl co-treated with 2,5,2',5'-tetrachlorobiphenyl co-treated with 2,4,5,2',5'-pentachlorobiphenyl co-treated with 2,2',3',4,4',5-hexachlorobiphenyl co-treated with 2,4,5,2',4',5'-hexachlorobiphenyl co-treated with PCB 180] results in increased expression of D4ERTD681E mRNA (PMID 25510870)
- [2,4,4'-trichlorobiphenyl co-treated with 2,5,2',5'-tetrachlorobiphenyl co-treated with 2,4,5,2',5'-pentachlorobiphenyl co-treated with 2,2',3',4,4',5-hexachlorobiphenyl co-treated with 2,4,5,2',4',5'-hexachlorobiphenyl co-treated with PCB 180] results in increased expression of D5ERTD798E mRNA (PMID 25510870)
- [2,4,4'-trichlorobiphenyl co-treated with 2,5,2',5'-tetrachlorobiphenyl co-treated with 2,4,5,2',5'-pentachlorobiphenyl co-treated with 2,2',3',4,4',5-hexachlorobiphenyl co-treated with 2,4,5,2',4',5'-hexachlorobiphenyl co-treated with PCB 180] results in increased expression of D8ERTD158E mRNA (PMID 25510870)
- [2,4,4'-trichlorobiphenyl co-treated with 2,5,2',5'-tetrachlorobiphenyl co-treated with 2,4,5,2',5'-pentachlorobiphenyl co-treated with 2,2',3',4,4',5-hexachlorobiphenyl co-treated with 2,4,5,2',4',5'-hexachlorobiphenyl co-treated with PCB 180] results in decreased expression of DAB1 mRNA (PMID 25510870)
- [2,4,4'-trichlorobiphenyl co-treated with 2,5,2',5'-tetrachlorobiphenyl co-treated with 2,4,5,2',5'-pentachlorobiphenyl co-treated with 2,2',3',4,4',5-hexachlorobiphenyl co-treated with 2,4,5,2',4',5'-hexachlorobiphenyl co-treated with PCB 180] results in increased expression of DACH1 mRNA (PMID 25510870)
- [2,4,4'-trichlorobiphenyl co-treated with 2,5,2',5'-tetrachlorobiphenyl co-treated with 2,4,5,2',5'-pentachlorobiphenyl co-treated with 2,2',3',4,4',5-hexachlorobiphenyl co-treated with 2,4,5,2',4',5'-hexachlorobiphenyl co-treated with PCB 180] results in decreased expression of DACT1 mRNA (PMID 25510870)
- [2,4,4'-trichlorobiphenyl co-treated with 2,5,2',5'-tetrachlorobiphenyl co-treated with 2,4,5,2',5'-pentachlorobiphenyl co-treated with 2,2',3',4,4',5-hexachlorobiphenyl co-treated with 2,4,5,2',4',5'-hexachlorobiphenyl co-treated with PCB 180] results in decreased expression of DACT2 mRNA (PMID 25510870)
- [2,4,4'-trichlorobiphenyl co-treated with 2,5,2',5'-tetrachlorobiphenyl co-treated with 2,4,5,2',5'-pentachlorobiphenyl co-treated with 2,2',3',4,4',5-hexachlorobiphenyl co-treated with 2,4,5,2',4',5'-hexachlorobiphenyl co-treated with PCB 180] results in decreased expression of DAO mRNA (PMID 25510870)
- [2,4,4'-trichlorobiphenyl co-treated with 2,5,2',5'-tetrachlorobiphenyl co-treated with 2,4,5,2',5'-pentachlorobiphenyl co-treated with 2,2',3',4,4',5-hexachlorobiphenyl co-treated with 2,4,5,2',4',5'-hexachlorobiphenyl co-treated with PCB 180] results in increased expression of DAPK1 mRNA (PMID 25510870)
- [2,4,4'-trichlorobiphenyl co-treated with 2,5,2',5'-tetrachlorobiphenyl co-treated with 2,4,5,2',5'-pentachlorobiphenyl co-treated with 2,2',3',4,4',5-hexachlorobiphenyl co-treated with 2,4,5,2',4',5'-hexachlorobiphenyl co-treated with PCB 180] results in increased expression of DBF4 mRNA (PMID 25510870)
- [2,4,4'-trichlorobiphenyl co-treated with 2,5,2',5'-tetrachlorobiphenyl co-treated with 2,4,5,2',5'-pentachlorobiphenyl co-treated with 2,2',3',4,4',5-hexachlorobiphenyl co-treated with 2,4,5,2',4',5'-hexachlorobiphenyl co-treated with PCB 180] results in decreased expression of DBIL5 mRNA (PMID 25510870)
- [2,4,4'-trichlorobiphenyl co-treated with 2,5,2',5'-tetrachlorobiphenyl co-treated with 2,4,5,2',5'-pentachlorobiphenyl co-treated with 2,2',3',4,4',5-hexachlorobiphenyl co-treated with 2,4,5,2',4',5'-hexachlorobiphenyl co-treated with PCB 180] results in increased expression of DBN1 mRNA (PMID 25510870)
- [2,4,4'-trichlorobiphenyl co-treated with 2,5,2',5'-tetrachlorobiphenyl co-treated with 2,4,5,2',5'-pentachlorobiphenyl co-treated with 2,2',3',4,4',5-hexachlorobiphenyl co-treated with 2,4,5,2',4',5'-hexachlorobiphenyl co-treated with PCB 180] results in increased expression of DCAF17 mRNA (PMID 25510870)
- [2,4,4'-trichlorobiphenyl co-treated with 2,5,2',5'-tetrachlorobiphenyl co-treated with 2,4,5,2',5'-pentachlorobiphenyl co-treated with 2,2',3',4,4',5-hexachlorobiphenyl co-treated with 2,4,5,2',4',5'-hexachlorobiphenyl co-treated with PCB 180] results in increased expression of DCK mRNA (PMID 25510870)
- [2,4,4'-trichlorobiphenyl co-treated with 2,5,2',5'-tetrachlorobiphenyl co-treated with 2,4,5,2',5'-pentachlorobiphenyl co-treated with 2,2',3',4,4',5-hexachlorobiphenyl co-treated with 2,4,5,2',4',5'-hexachlorobiphenyl co-treated with PCB 180] results in decreased expression of DCPP1 mRNA (PMID 25510870)
- [2,4,4'-trichlorobiphenyl co-treated with 2,5,2',5'-tetrachlorobiphenyl co-treated with 2,4,5,2',5'-pentachlorobiphenyl co-treated with 2,2',3',4,4',5-hexachlorobiphenyl co-treated with 2,4,5,2',4',5'-hexachlorobiphenyl co-treated with PCB 180] results in decreased expression of DCPS mRNA (PMID 25510870)
- [2,4,4'-trichlorobiphenyl co-treated with 2,5,2',5'-tetrachlorobiphenyl co-treated with 2,4,5,2',5'-pentachlorobiphenyl co-treated with 2,2',3',4,4',5-hexachlorobiphenyl co-treated with 2,4,5,2',4',5'-hexachlorobiphenyl co-treated with PCB 180] results in increased expression of DCX mRNA (PMID 25510870)
- [2,4,4'-trichlorobiphenyl co-treated with 2,5,2',5'-tetrachlorobiphenyl co-treated with 2,4,5,2',5'-pentachlorobiphenyl co-treated with 2,2',3',4,4',5-hexachlorobiphenyl co-treated with 2,4,5,2',4',5'-hexachlorobiphenyl co-treated with PCB 180] results in increased expression of DDIAS mRNA (PMID 25510870)
- [2,4,4'-trichlorobiphenyl co-treated with 2,5,2',5'-tetrachlorobiphenyl co-treated with 2,4,5,2',5'-pentachlorobiphenyl co-treated with 2,2',3',4,4',5-hexachlorobiphenyl co-treated with 2,4,5,2',4',5'-hexachlorobiphenyl co-treated with PCB 180] results in increased expression of DDR2 mRNA (PMID 25510870)
- [2,4,4'-trichlorobiphenyl co-treated with 2,5,2',5'-tetrachlorobiphenyl co-treated with 2,4,5,2',5'-pentachlorobiphenyl co-treated with 2,2',3',4,4',5-hexachlorobiphenyl co-treated with 2,4,5,2',4',5'-hexachlorobiphenyl co-treated with PCB 180] results in decreased expression of DDT mRNA (PMID 25510870)
- [2,4,4'-trichlorobiphenyl co-treated with 2,5,2',5'-tetrachlorobiphenyl co-treated with 2,4,5,2',5'-pentachlorobiphenyl co-treated with 2,2',3',4,4',5-hexachlorobiphenyl co-treated with 2,4,5,2',4',5'-hexachlorobiphenyl co-treated with PCB 180] results in increased expression of DEFA-RS4 mRNA (PMID 25510870)
- [2,4,4'-trichlorobiphenyl co-treated with 2,5,2',5'-tetrachlorobiphenyl co-treated with 2,4,5,2',5'-pentachlorobiphenyl co-treated with 2,2',3',4,4',5-hexachlorobiphenyl co-treated with 2,4,5,2',4',5'-hexachlorobiphenyl co-treated with PCB 180] results in decreased expression of DEFB10 mRNA (PMID 25510870)
- [2,4,4'-trichlorobiphenyl co-treated with 2,5,2',5'-tetrachlorobiphenyl co-treated with 2,4,5,2',5'-pentachlorobiphenyl co-treated with 2,2',3',4,4',5-hexachlorobiphenyl co-treated with 2,4,5,2',4',5'-hexachlorobiphenyl co-treated with PCB 180] results in decreased expression of DEFB11 mRNA (PMID 25510870)
- [2,4,4'-trichlorobiphenyl co-treated with 2,5,2',5'-tetrachlorobiphenyl co-treated with 2,4,5,2',5'-pentachlorobiphenyl co-treated with 2,2',3',4,4',5-hexachlorobiphenyl co-treated with 2,4,5,2',4',5'-hexachlorobiphenyl co-treated with PCB 180] results in decreased expression of DEFB14 mRNA (PMID 25510870)
- [2,4,4'-trichlorobiphenyl co-treated with 2,5,2',5'-tetrachlorobiphenyl co-treated with 2,4,5,2',5'-pentachlorobiphenyl co-treated with 2,2',3',4,4',5-hexachlorobiphenyl co-treated with 2,4,5,2',4',5'-hexachlorobiphenyl co-treated with PCB 180] results in decreased expression of DEFB37 mRNA (PMID 25510870)
